Organism: Salmonella typhi

Member: Enterobactin synthase component D, gene entD (STY0627), UniProt Q8Z8L9, EC 2.7.8.-
  apo-[aryl-carrier protein] + CoA = holo-[aryl-carrier protein] + adenosine 3',5'-bisphosphate + H(+) [RHEA:48404]
  apo-[peptidyl-carrier protein] + CoA = holo-[peptidyl-carrier protein] + adenosine 3',5'-bisphosphate + H(+) [RHEA:46228]
  Cofactors: Mg(2+)
  Location: Membrane
  Evidence for the pathway: by similarity

Pathway: enterobactin biosynthesis (siderophore biosynthesis) in Salmonella typhi.
